A human signalling or metabolic network element (an asterisk marks a variant)

## Definition
EBNALP -> EBNA2 == SNW1 -> RBPJ => LMP1

## Steps
(1) EBNALP activates EBNA2.
(2) EBNA2 forms a complex with SNW1.
(3) SNW1 activates RBPJ.
(4) RBPJ induces expression of LMP1.

## Perturbants
* K19456 (EBNALP)  EBNALP; EBV nuclear antigen leader protein
* K19457 (EBNA2)  EBNA2; EBV nuclear antigen 2
* K19459 (LMP1)  LMP1; EBV latent membrane protein 1

## Genes
* SNW1; SNW domain containing 1 (GeneID 22938)
* RBPJ; recombination signal binding protein for immunoglobulin kappa J region (GeneID 3516)

Name of this network: EBV EBNALP RBP-Jk-mediated transcription
KEGG network element N00224, Homo sapiens
Type: Pathogen

## Network maps
* Epstein-Barr virus (EBV) (nt06165)

## Pathways
* Epstein-Barr virus infection (hsa05169)

## Diseases
* Burkitt lymphoma (H00008)
* Hodgkin lymphoma (H00007)
* Nasopharyngeal cancer (H00054)

## References
* Saha A and Robertson ES. Epstein-Barr virus-associated B-cell lymphomas: pathogenesis and clinical outcomes. Clin Cancer Res 17:3056-63 (2011) doi:10.1158/1078-0432.CCR-10-2578
* Young LS and Rickinson AB. Epstein-Barr virus: 40 years on. Nat Rev Cancer 4:757-68 (2004) doi:10.1038/nrc1452
